Organism: Drosophila melanogaster

Ligands in cell-cell communication lists:
- BthD (Selenoprotein BthD): listed by FlyPhoneDB2; other; low rank; prediction
- CG15534: listed by FlyPhoneDB2; other; low rank; prediction
- [this receptor] (Cadherin-86C): listed by FlyPhoneDB2; other; high rank; annotation
- dpp (Protein decapentaplegic): listed by FlyPhoneDB2; other; low rank; prediction

Receptor: Cad86C
Protein name: Cadherin-86C